# PvdR (pvdR, PA2389)

Organism: Pseudomonas aeruginosa PAO1
Location: Cytoplasmic Membrane
General function: transmembrane transport, pyoverdine biosynthetic process
Specific function: efflux transmembrane transporter activity, efflux transmembrane transporter activity, efflux transmembrane transporter activity, efflux transmembrane transporter activity, efflux transmembrane transporter activity, efflux transmembrane transporter activity